Thyroxine
Sus scrofa, Comparative Toxicogenomics Database, MeSH D013974

Effects on cell and tissue processes:
- bisphenol A inhibits the reaction [Thyroxine results in increased apoptotic process], in Granulosa Cells, Cells, Cultured (PMID 30972826)
- Thyroxine results in increased apoptotic process, in Granulosa Cells, Cells, Cultured (PMID 30972826)
- Thyroxine results in decreased estrogen biosynthetic process, in Granulosa Cells, Cells, Cultured (PMID 30972826)
- [Thyroxine results in decreased estrogen biosynthetic process] which results in decreased abundance of Estradiol, in Granulosa Cells, Cells, Cultured (PMID 30972826)
